Organism: Arabidopsis thaliana
Source: iPTMnet
Note: the organism is that of the substrates

Substrates (phosphorylation sites) (1):
- GRF6: S112 (UniProt); S193 (UniProt); S70 (UniProt); T214 (UniProt); PMID 28344081

Enzyme: CRPK1
